Relations of Homo sapiens EEA1 in PhosphoSitePlus, through Pathway Commons

EEA1 has its phosphorylation controlled by MAPK14 [PMID 16138080].